MNXR189492: Carnitine O-Palmitoyltransferase

Reaction: tetradecanoyl-CoA (MNXM1104283) + (R)-carnitine (MNXM1105737) = CoA (MNXM727276) + O-tetradecanoyl-(R)-carnitine (MNXM83844)
Mass and charge balanced.
Compounds:
- tetradecanoyl-CoA (MNXM1104283; chebi:57385), C35H58N7O17P3S, charge -4, SMILES CCCCCCCCCCCCCC(=O)SCCNC(=O)CCNC(=O)[C@H](O)C(C)(C)COP(=O)([O-])OP(=O)([O-])OC[C@H]1O[C@@H](N2C=NC3=C2N=CN=C3N)[C@H](O)[C@@H]1OP(=O)([O-])[O-]
- (R)-carnitine (MNXM1105737; chebi:16347), C7H15NO3, charge 0, SMILES C[N+](C)(C)C[C@H](O)CC(=O)[O-]
- CoA (MNXM727276; chebi:57287), C21H32N7O16P3S, charge -4, SMILES CC(C)(COP(=O)([O-])OP(=O)([O-])OC[C@H]1O[C@@H](N2C=NC3=C2N=CN=C3N)[C@H](O)[C@@H]1OP(=O)([O-])[O-])[C@@H](O)C(=O)NCCC(=O)NCCS
- O-tetradecanoyl-(R)-carnitine (MNXM83844; chebi:84634), C21H41NO4, charge 0, SMILES CCCCCCCCCCCCCC(=O)O[C@H](CC(=O)[O-])C[N+](C)(C)C
EC numbers: 2.3.1.21 (carnitine O-palmitoyltransferase); 2.3.1.7 (carnitine O-acetyltransferase)

The same reaction in each source database:
- BiGG HMR_2608 (Carnitine O-Palmitoyltransferase): L-Carnitine + Tetradecanoyl-CoA (n-C14:0CoA) = Coenzyme A + Tetradecanoylcarnitine
- BiGG HMR_2610 (Carnitine O-Acetyltransferase): L-Carnitine + Tetradecanoyl-CoA (n-C14:0CoA) = Coenzyme A + Tetradecanoylcarnitine
- BiGG TTDCPT1 (Carnitine O-palmitoyltransferase): Coenzyme A + Tetradecanoyl carnitine = L-Carnitine + Tetradecanoyl-CoA (n-C14:0CoA)
- BiGG TTDCPT2 (Carnitine transferase): L-Carnitine + Tetradecanoyl-CoA (n-C14:0CoA) = Coenzyme A + Tetradecanoyl carnitine
- MetaCyc RXN-18370: myristoyl-CoA + L-carnitine <=> O-myristoyl-L-carnitine + coenzyme A
- Rhea 44832: tetradecanoyl-CoA + (R)-carnitine = O-tetradecanoyl-(R)-carnitine + CoA
- SABIO-RK 6690: L-Carnitine + Myristoyl-CoA = Coenzyme A + O-Myristoylcarnitine
- ModelSEED rxn43392: Carnitine + Myristoyl-CoA = CoA + O-myristoyl-L-carnitine
